Curated chemical-gene interactions, Comparative Toxicogenomics Database
Organism: Cricetulus griseus

Interactions in context:
- AKR1B8 protein results in increased reduction of the compound (PMID 19014918)

Compound: Glyceraldehyde (MeSH D005985)
